beta-aspartyl-N-acetylglucosaminidase
EC 3.2.2.11
Class: Hydrolases > Glycosylases > Hydrolysing N-glycosyl compounds
Systematic name: 1-beta-aspartyl-N-acetyl-D-glucosaminylamine L-asparaginohydrolase
Also called: beta-aspartylacetylglucosaminidase

[Reaction]
1-beta-aspartyl-N-acetyl-D-glucosaminylamine + H2O = L-asparagine + N-acetyl-D-glucosamine

[Reactions in KEGG]
N4-(Acetyl-beta-D-glucosaminyl)asparagine + H2O <=> N-Acetyl-D-glucosamine + L-Asparagine (R01266)

[Substrates]
1-beta-aspartyl-N-acetyl-D-glucosaminylamine; H2O

[Products]
L-asparagine; N-acetyl-D-glucosamine

[History]
EC 3.2.2.11 created 1972

[References]
Eylar EH and Murakami M. beta-Aspartyl-N-acetylglucosaminidase from epididymis. Methods Enzymol 8:597-600 (1966)
